C1y-C1y:O1a+*-*+S2a:C1y+O2x-C1y+O2x
KEGG reaction class RC02128 (atom-type changes at the reaction centre, the different atoms and the matched atoms)

[Substrate-product pairs]
D-Glucose / Glucobrassicin

[Reactions]
Glucobrassicin + H2O <=> 3-Indoleacetonitrile + D-Glucose + Sulfate + Sulfur (R04094)

[Orthologs]
myrosinase [EC:3.2.1.147] (K01237)
